MNXR111842: R08287

Reaction: chloroacetaldehyde + 2-Dechloroethylifosfamide = ifosfamide
Not balanced or not checked.
Compounds:
- chloroacetaldehyde (MNXM1816; chebi:27871), C2H3ClO, charge 0, SMILES O=CCCl
- 2-Dechloroethylifosfamide (MNXM9813; chebi:80562), C5H12ClN2O2P, charge 0, SMILES NP1(=O)OCCCN1CCCl
- ifosfamide (MNXM5790; chebi:5864), C7H15Cl2N2O2P, charge 0, SMILES O=P1(NCCCl)OCCCN1CCCl
EC numbers: 1.14.14.-; 1.14.14.1 (unspecific monooxygenase)

The same reaction in each source database:
- KEGG R08287: Ifosfamide <=> 2-Dechloroethylifosfamide + Chloroacetaldehyde
- ModelSEED rxn11815 (R08287): Ifosfamide = 2-Chloroethanal + 2-Dechloroethylifosfamide
